MIR346 (Homo sapiens): relations recorded in Comparative Toxicogenomics Database

MIR346 is affected by 17beta-estradiol [PMID 22950660]; arsenite(3-) [PMID 23974009]; benzo[a]pyrene [PMID 27901495]; progesterone [PMID 22950660].